Text mining of the figure suggests these Homo sapiens genes: C2, SAMD9L, C3, C5, C9, C7, C6

Caption: Interaction of Neisserial surface molecules with the complement system. The interactions of Neisseria molecules with components of the human complement system can have inhibitory or stimulatory effects. (i) Lectin pathway activation: binding of meningococcal (Nm) Opa and PorB proteins by MBL (mannose-binding lectin) is a possible mechanism that accelerates complement activation and increases bacterial killing. The core structure of LOS can also bind MBL, but binding is reduced following LOS sialylation; (ii) Classical pathway down-regulation: Nm PorA, gonococcal (Ng) PorB.1A and PorB.1B and LOS can also bind C4bp (complement regulatory protein C4b-binding protein), which is the main inhibitor of the classical pathway; (iii) Alternative pathway down-regulation: Nm fHbp and NspA, LOS and Ng PorB.1A and PorB.1B bind to complement-inhibitory regulator serum factor H and down-regulate the alternative pathway. Gonococcal strains expressing PorB.1A bind factor H (and/or C4bp) avidly, whereas strains expressing PorB.1B bind factor H weakly. However, sialylation of LOS increases binding of PorB.1B to factor H. The binding of some strains expressing PorB.1B to C4bp can occur regardless of LOS sialylation.
Paper: The Biology of Neisseria Adhesins. Miao-Chiu Hung, et al. Biology (Basel). 2013 Sep;2(3):1054-1109. PMC3960869, Figure 2
Pathway figure: Interaction of Neisserial surface molecules with the complement system
